Category: SLC35G solute transporter
Organism: Homo sapiens
Source: UniProt family, family

Members (5):
SLC35G2, SLC35G3, SLC35G4, SLC35G5, SLC35G6